Tetrahydrofolate interconversion in Shigella boydii serotype 18 (strain CDC 3083-94 / BS512)

Class: One-carbon metabolism

Member: Bifunctional protein FolD, gene folD (SbBS512_E0445), UniProt B2TTB0, EC 1.5.1.5, 3.5.4.9
  (6R)-5,10-methylene-5,6,7,8-tetrahydrofolate + NADP(+) = (6R)-5,10-methenyltetrahydrofolate + NADPH [RHEA:22812]
  (6R)-5,10-methenyltetrahydrofolate + H2O = (6R)-10-formyltetrahydrofolate + H(+) [RHEA:23700]
  Function: Catalyzes the oxidation of 5,10-methylenetetrahydrofolate to 5,10-methenyltetrahydrofolate and then the hydrolysis of 5,10-methenyltetrahydrofolate to 10-formyltetrahydrofolate.
  Evidence for the pathway: by sequence model
Member: Serine hydroxymethyltransferase, gene glyA (SbBS512_E2916), UniProt B2TXW4, EC 2.1.2.1
  (6R)-5,10-methylene-5,6,7,8-tetrahydrofolate + glycine + H2O = (6S)-5,6,7,8-tetrahydrofolate + L-serine [RHEA:15481]
  Cofactors: pyridoxal 5'-phosphate
  Location: Cytoplasm
  Function: Catalyzes the reversible interconversion of serine and glycine with tetrahydrofolate (THF) serving as the one-carbon carrier. This reaction serves as the major source of one-carbon groups required for the biosynthesis of purines, thymidylate, methionine, and other important biomolecules. Also exhibits THF-independent aldolase activity toward beta-hydroxyamino acids, producing glycine and aldehydes, via a retro-aldol mechanism.
  Evidence for the pathway: by sequence model
